Possible Homo sapiens genes, matched automatically to the figure's text: MSC, WNT10B, WNT7B
Possible Mus musculus genes, matched automatically to the figure's text: Msc, Wnt10b, Wnt7b

Caption: The genes of Wnt signalling pathway in bone remodelling. MSC can differentiate into adipocytes and osteoblasts, which can further differentiate into mature osteocytes. The balance between Wnt10b‐mediated osteogenesis and PPARγ‐mediated adipogenesis of MSC is disrupted when key enzymes of glutamine metabolism are impaired or mitochondrial metabolism is abnormal. Wnt7b disrupts the formation and activity of osteoclasts derived from HSC, leading to an increase in bone mass. HSC, haematopoietic stem cells; MSC, mesenchymal stem cells
Paper: The role of the Wnt signalling pathway in the energy metabolism of bone remodelling. Mengyuan Zhu, et al. Cell Prolif. 2022 Nov;55(11):e13309. PMC9628250, F1
Pathway figure: The Wnt signalling pathway in the energy metabolism of bone remodelling
